MNXR103788: RE3103

Reaction: (6Z,9Z,12Z)-octadecatrienoyl-CoA + malonyl-CoA + H(+) = CO2 + 3-oxo-(8Z,11Z,14Z)-eicosatrienoyl-CoA + CoA
Mass and charge balanced.
Compounds:
- (6Z,9Z,12Z)-octadecatrienoyl-CoA (MNXM1104071; chebi:57363), C39H60N7O17P3S, charge -4, SMILES CCCCC/C=C\C/C=C\C/C=C\CCCCC(=O)SCCNC(=O)CCNC(=O)[C@H](O)C(C)(C)COP(=O)([O-])OP(=O)([O-])OC[C@H]1O[C@@H](N2C=NC3=C2N=CN=C3N)[C@H](O)[C@@H]1OP(=O)([O-])[O-]
- malonyl-CoA (MNXM1106093; chebi:57384), C24H33N7O19P3S, charge -5, SMILES CC(C)(COP(=O)([O-])OP(=O)([O-])OC[C@H]1O[C@@H](N2C=NC3=C2N=CN=C3N)[C@H](O)[C@@H]1OP(=O)([O-])[O-])[C@@H](O)C(=O)NCCC(=O)NCCSC(=O)CC(=O)[O-]
- H(+) (MNXM1; mnx:PROTON), H, charge 1, SMILES [H+]
- CO2 (MNXM13; chebi:16526), CO2, charge 0, SMILES O=C=O
- 3-oxo-(8Z,11Z,14Z)-eicosatrienoyl-CoA (MNXM166236; chebi:71481), C41H62N7O18P3S, charge -4, SMILES CCCCC/C=C\C/C=C\C/C=C\CCCCC(=O)CC(=O)SCCNC(=O)CCNC(=O)[C@H](O)C(C)(C)COP(=O)([O-])OP(=O)([O-])OC[C@H]1O[C@@H](N2C=NC3=C2N=CN=C3N)[C@H](O)[C@@H]1OP(=O)([O-])[O-]
- CoA (MNXM727276; chebi:57287), C21H32N7O16P3S, charge -4, SMILES CC(C)(COP(=O)([O-])OP(=O)([O-])OC[C@H]1O[C@@H](N2C=NC3=C2N=CN=C3N)[C@H](O)[C@@H]1OP(=O)([O-])[O-])[C@@H](O)C(=O)NCCC(=O)NCCS
EC numbers: 2.3.1

The same reaction in each source database:
- BiGG RE3103C (RE3103): CO2 CO2 + Coenzyme A + 3-oxo-dihomo-gama-linolenoyl-CoA = H+ + Malonyl CoA C24H33N7O19P3S + Gamma-linolenoyl-CoA
- MetaCyc RXN-12777 (3-oxo-dihomo gamma linolenoyl-[acp] synthase): malonyl-CoA + gamma-linolenoyl-CoA + H+ => 3-oxodihomo gamma-linolenoyl-CoA + coenzyme A + CO2
- Rhea 35379: (6Z,9Z,12Z)-octadecatrienoyl-CoA + malonyl-CoA + H(+) = 3-oxo-(8Z,11Z,14Z)-eicosatrienoyl-CoA + CO2 + CoA
- ModelSEED rxn45152 (3-oxo-dihomo gamma linolenoyl-[acp] synthase): H+ + Malonyl-CoA + gamma-Linolenoyl-CoA = CoA + CO2 + 3-oxo-dihomo gamma-linolenoyl-CoA
- VMH RE3103C: h + gamma-linolenoyl-CoA(4-) + Malonyl-CoA => Carbon dioxide + Coenzyme A + 3-oxo-dihomo-gama-linolenoyl-CoA
- VMH RE3103R: h + Malonyl-CoA + gamma-linolenoyl-CoA(4-) => Carbon dioxide + Coenzyme A + 3-oxo-dihomo-gama-linolenoyl-CoA
